# solute carrier organic anion transporter family, member 4C
KEGG ortholog K14355
Symbol: SLCO4C

## Genes in model organisms
  Homo sapiens (human): SLCO4C1
  Rattus norvegicus (rat): Slco4c1
